Reaction: NADH (MNXM10) + propanoyl-CoA (MNXM1364266) + CO2 (MNXM13) = (S)-2-methyl-3-oxopropanoate (MNXM1105058) + CoA (MNXM727276) + NAD(+) (MNXM8)
Mass and charge balanced.
Compounds:
- NADH (MNXM10; chebi:57945), C21H27N7O14P2, charge -2, SMILES NC(=O)C1=CN([C@@H]2O[C@H](COP(=O)([O-])OP(=O)([O-])OC[C@H]3O[C@@H](N4C=NC5=C4N=CN=C5N)[C@H](O)[C@@H]3O)[C@@H](O)[C@H]2O)C=CC1
- propanoyl-CoA (MNXM1364266; chebi:57392), C24H36N7O17P3S, charge -4, SMILES CCC(=O)SCCNC(=O)CCNC(=O)[C@H](O)C(C)(C)COP(=O)([O-])OP(=O)([O-])OC[C@H]1O[C@@H](N2C=NC3=C2N=CN=C3N)[C@H](O)[C@@H]1OP(=O)([O-])[O-]
- CO2 (MNXM13; chebi:16526), CO2, charge 0, SMILES O=C=O
- (S)-2-methyl-3-oxopropanoate (MNXM1105058; chebi:62413), C4H5O3, charge -1, SMILES C[C@@H](C=O)C(=O)[O-]
- CoA (MNXM727276; chebi:57287), C21H32N7O16P3S, charge -4, SMILES CC(C)(COP(=O)([O-])OP(=O)([O-])OC[C@H]1O[C@@H](N2C=NC3=C2N=CN=C3N)[C@H](O)[C@@H]1OP(=O)([O-])[O-])[C@@H](O)C(=O)NCCC(=O)NCCS
- NAD(+) (MNXM8; chebi:57540), C21H26N7O14P2, charge -1, SMILES NC(=O)C1=CC=C[N+]([C@@H]2O[C@H](COP(=O)([O-])OP(=O)([O-])OC[C@H]3O[C@@H](N4C=NC5=C4N=CN=C5N)[C@H](O)[C@@H]3O)[C@@H](O)[C@H]2O)=C1

The same reaction in each source database:
- BiGG: CO2 CO2 + Nicotinamide adenine dinucleotide - reduced + Propanoyl-CoA = Coenzyme A + Nicotinamide adenine dinucleotide + (S)-Methylmalonate semialdehyde
- BiGG: CO2 CO2 + Nicotinamide adenine dinucleotide - reduced + Propanoyl-CoA = Coenzyme A + Nicotinamide adenine dinucleotide + S  Methylmalonate semialdehyde C4H5O3
- KEGG: (S)-Methylmalonate semialdehyde + CoA + NAD+ <=> Propanoyl-CoA + CO2 + NADH + H+
- Rhea: (S)-2-methyl-3-oxopropanoate + NAD(+) + CoA = propanoyl-CoA + CO2 + NADH
- SABIO-RK: NAD+ + Coenzyme A + (S)-Methylmalonate semialdehyde = NADH + H+ + CO2 + Propanoyl-CoA
- ModelSEED: NAD + CoA + (S)-Methylmalonate semialdehyde = NADH + CO2 + Propionyl-CoA
- VMH: Nicotinamide adenine dinucleotide + Coenzyme A + (S)-Methylmalonate semialdehyde => Nicotinamide adenine dinucleotide - reduced + Carbon dioxide + Propanoyl-CoA

Names: Methylmalonate-semialdehyde dehydrogenase (acylating); Methylmalonate semialdehyde dehydrogenase acylating; (S)-Methylmalonate semialdehyde:NAD+ oxidoreductase (CoA-propanoylating); (S)-methylmalonate semialdehyde:NAD+ oxidoreductase (CoA-propanoylating); R00935; methylmalonate-semialdehyde dehydrogenase (acylating); R_MMSDH; methylmalonate-semialdehyde dehydrogenase (CoA acylating)
EC numbers: 1.2.1.27 (methylmalonate-semialdehyde dehydrogenase (CoA acylating))
Source identifiers: BiGG MMSDH, BiGG MMSDHir, BiGG MMTSAO, KEGG R00935, Rhea 31047, SABIO-RK 1253, ModelSEED rxn15094, ModelSEED rxn35548, VMH MMTSAO
MetaNetX MNXR101667
